Glycogen biosynthesis in Chlamydia pneumoniae (Chlamydophila pneumoniae)

Class: Glycan biosynthesis

Member: Glycogen synthase, gene glgA (CPn_0948), UniProt Q9Z6V8, EC 2.4.1.21
  [(1->4)-alpha-D-glucosyl](n) + ADP-alpha-D-glucose = [(1->4)-alpha-D-glucosyl](n+1) + ADP + H(+) [RHEA:18189]
  Function: Synthesizes alpha-1,4-glucan chains using ADP-glucose.
  Evidence for the pathway: by sequence model
Member: 1,4-alpha-glucan branching enzyme GlgB, gene glgB (CPn_0475), UniProt Q9Z876, EC 2.4.1.18
  Transfers a segment of a (1->4)-alpha-D-glucan chain to a primary hydroxy group in a similar glucan chain.
  Evidence for the pathway: by sequence model
